A glycan

[Properties]
Mass: 1769.6 (Asn)
Composition: (Gal)2 (GlcNAc)4 (LFuc)1 (Man)3 (Asn)1

[Reactions]
2 UDP-D-galactose + Core fucose <=> 2 UDP + G00017 (R05989, EC 2.4.1.38)
2 CMP-N-acetylneuraminate + G00017 <=> 2 CMP + DS 3 (R05990, EC 2.4.3.1)

[Pathways]
N-Glycan biosynthesis (map00510)
Various types of N-glycan biosynthesis (map00513)
Metabolic pathways (map01100)

[Modules]
N-glycan biosynthesis, complex type (M00075)

The glycan described above: (Gal)2 (GlcNAc)4 (LFuc)1 (Man)3 (Asn)1
KEGG glycan G00017

[Cross-references]
CCSD:  1773 3892 4642 5103 5104 7353 7466 7825 7826 7827 7828 7829
7830 7831 7833 7835 7836 8279 10870 10927 11940 12790 20301
25177 25743 26077 33019 33179 35218 35291 42691 46609 46617
46670
GlycomeDB: 2275
JCGGDB: JCGG-STR013729

[References]
Takamatsu S et al. Unusually high expression of N-acetylglucosaminyltransferase-IVa in human choriocarcinoma cell lines: a possible enzymatic basis of the formation of abnormal biantennary sugar chain. Cancer Res 59:3949-53 (1999) PMID:10463590
Kotra LP et al. N-Glycosylation pattern of the zymogenic form of human matrix metalloproteinase-9. Bioorg Chem 30:356-70 (2002) PMID:12485595
